Reaction catalysed:
- coformycin + NADP(+) = 8-oxocoformycin + NADPH + H(+)
Rhea reactions: coformycin + NADP(+) = 8-oxocoformycin + NADPH + H(+) (RHEA:23168)

This is EC 1.1.1.235, 8-oxocoformycin reductase.
Class: Oxidoreductases (EC 1.-.-.-) > Acting on the CH-OH group of donors (EC 1.1.-.-) > With NAD(+) or NADP(+) as acceptor (EC 1.1.1.-)
Comments:
- Si-specific with respect to NADPH.
- Also reduces 8-oxodeoxy-coformycin to the nucleoside antibiotic deoxycoformycin.
